Relations of Homo sapiens GTF2H5 in Comparative Toxicogenomics Database, through Pathway Commons
This database curates links between chemicals and genes. Its gene-to-gene pairs are inferred by rule, often only because both genes are linked to the same chemical, so the cited papers may not show a direct effect.

GTF2H5 has its expression controlled by NOG [PMID 27188386].
GTF2H5 has its state changed by AQP7 [PMID 11972053, 32406909]; AQP9 [PMID 11972053, 19341753, 32406909]; AS3MT [PMID 28537708, 32406909]; CTSL [PMID 23968587, 32406909]; GSTO1 [PMID 16930657, 32406909]; PNP [PMID 12928150, 19248796, 32406909]; SLCO1B1 [PMID 16479312, 32406909].
GTF2H5 is affected by (-)-epigallocatechin 3-gallate [PMID 22079256]; 2,2',4,4'-Tetrabromodiphenyl ether [PMID 23146750]; CGP 52608 [PMID 28238834]; N(alpha)-methyl-L-tryptophan [PMID 31054353]; aflatoxin B1 [PMID 27153756]; arecoline [PMID 17682004]; arsenite(3-) [PMID 32406909]; carbamazepine [PMID 24752500]; chloropicrin [PMID 26352163]; cobalt dichloride [PMID 19376846]; cyclosporin A [PMID 20106945, 27989131]; diclofenac [PMID 24752500]; dicrotophos [PMID 28302478]; diuron [PMID 35967413]; dorsomorphin [PMID 27188386]; doxorubicin [PMID 29803840]; ethanol [PMID 29432896]; methylmercury chloride [PMID 23458150, 28001369]; nickel atom [PMID 25583101]; ochratoxin A [PMID 22124623]; ozone [PMID 35430440]; paracetamol [PMID 22230336]; pinosylvin [PMID 23333577]; potassium chromate [PMID 22079256]; quercetin [PMID 21632981].
GTF2H5 is affected by rotenone [PMID 29955902]; sodium arsenite [PMID 28589171, 28595984]; sunitinib [PMID 31533062]; trichostatin A [PMID 24935251]; tunicamycin [PMID 22378314]; valproic acid [PMID 23179753, 24383497, 24935251, 25979313, 26272509, 27188386 and 1 more].
GTF2H5 is in a complex with G3BP1; RORA.